beta-1,4-mannobiose 2-epimerase
KEGG reaction R10810

Equation
Mannobiose <=> 4-O-beta-D-Mannopyranosyl-D-glucopyranose

Compounds
* 4-O-beta-D-Mannopyranosyl-D-glucopyranose (C20236, C12H22O11)
* Mannobiose (C20861, C12H22O11)

Substrate-product pairs
* 4-O-beta-D-Mannopyranosyl-D-glucopyranose / Mannobiose (RC00289)

Enzymes
* cellobiose epimerase (EC 5.1.3.11)

Orthologs
* cellobiose epimerase (cbe, mbe, K16213)
